MetaCyc pathway: L-carnitine degradation III

11 reactions in ModelSEED biochemistry, ordered through shared intermediates.

1. rxn24122 | RXN-5921.c | O2 + H+ + DL-CARNITINE + NADH-P-OR-NOP <=> H2O + (CH3)3N + D,L-malic semialdehyde + NAD-P-OR-NOP
2. rxn24126 | RXN-6002.c | H2O + D,L-malic semialdehyde + NAD-P-OR-NOP <=> 2 H+ + L-Malate + NADH-P-OR-NOP | EC 1.2.1.5
3. rxn00159 | (S)-malate:NAD+ oxidoreductase (decarboxylating) | NAD + L-Malate <=> NADH + CO2 + Pyruvate | EC 1.1.1.38, 1.1.1.39
4. rxn37257 | RXN-5921.c.metaexp.CARNITINE_NADP_NADPH | NADPH + O2 + H+ + Carnitine => H2O + NADP + (CH3)3N + D,L-malic semialdehyde
5. rxn37261 | RXN-6002.c.metaexp.NADP_NADPH | H2O + NADP + D,L-malic semialdehyde => NADPH + 2 H+ + L-Malate | EC 1.2.1.5; dG'0 -8.0 +/- 0.5 kcal/mol (eQuilibrator)
6. rxn37258 | RXN-5921.c.metaexp.CARNITINE_NAD_NADH | NADH + O2 + H+ + Carnitine => H2O + NAD + (CH3)3N + D,L-malic semialdehyde
7. rxn37262 | RXN-6002.c.metaexp.NAD_NADH | H2O + NAD + D,L-malic semialdehyde => NADH + 2 H+ + L-Malate | EC 1.2.1.5; dG'0 -8.0 +/- 0.5 kcal/mol (eQuilibrator)
8. rxn37259 | RXN-5921.c.metaexp.D-CARNITINE_NADP_NADPH | NADPH + O2 + H+ + D-Carnitine => H2O + NADP + (CH3)3N + D,L-malic semialdehyde
9. rxn37260 | RXN-5921.c.metaexp.D-CARNITINE_NAD_NADH | NADH + O2 + H+ + D-Carnitine => H2O + NAD + (CH3)3N + D,L-malic semialdehyde
10. rxn43376 | unnamed reaction | O2 + H+ + Carnitine + NADH-P-OR-NOP <=> H2O + (CH3)3N + NAD-P-OR-NOP + (3R)-3-hydroxy-4-oxobutanoate
11. rxn44547 | unnamed reaction | H2O + NADP + (3R)-3-hydroxy-4-oxobutanoate => NADPH + 2 H+ + L-Malate | EC 1.2.1.4; dG'0 -8.6 +/- 0.5 kcal/mol (eQuilibrator)

Classes: Carnitine Degradation; Amine and Polyamine Degradation; Degradation/Utilization/Assimilation

Contains: L-malate degradation II